Tropomyosin

Organism: Homo sapiens

Subunits:
Tropomyosin alpha-1 chain (TPM1, UniProt P09493). Binds to actin filaments in muscle and non-muscle cells. Plays a central role, in association with the troponin complex, in the calcium dependent regulation of vertebrate striated muscle contraction. Smooth muscle contraction is regulated by interaction with caldesmon. In non-muscle cells is implicated in stabilizing cytoskeleton actin filaments
Tropomyosin beta chain (TPM2, UniProt P07951). Binds to actin filaments in muscle and non-muscle cells. Plays a central role, in association with the troponin complex, in the calcium dependent regulation of vertebrate striated muscle contraction. Smooth muscle contraction is regulated by interaction with caldesmon. In non-muscle cells is implicated in stabilizing cytoskeleton actin filaments